Smallbone2013 - E.coli metabolic model with linlog rate law (BioModels BIOMD0000000469): genome-scale metabolic model of Escherichia coli

The model has 399 reactions, 786 metabolites and 0 genes. Metabolites by compartment: cell 763, extracellular 23.

Subsystems (reactions, genes):
- Reactions with no subsystem: 376, 0
- Transport reactions: 23, 0

Biomass reaction growth: 0.000223 10-Formyltetrahydrofolate + 2.6e-05 [2Fe-2S] iron-sulfur cluster + 0.000223 2-Octaprenyl-6-hydroxyphenol + 0.00026 [4Fe-4S] iron-sulfur cluster + 0.5137 L-Alanine + 0.000223 S-Adenosyl-L-methionine + 0.2958 L-Arginine + 0.2411 L-Asparagine + 0.2411 L-Aspartate + 54.12 ATP + 0.000122 bis-molybdopterin guanine dinucleotide + 2e-06 Biotin + 0.005205 Calcium + 0.005205 Chloride + 0.000576 Coenzyme A + 2.5e-05 Co2+ + 0.1335 CTP + 0.000709 Cu2+ + 0.09158 L-Cysteine + 0.02617 dATP + 0.02702 dCTP + 0.02702 dGTP + 0.02617 dTTP + 0.000223 Flavin adenine dinucleotide oxidized + 0.006715 Fe2+ + 0.007808 Fe3+ + 0.2632 L-Glutamine + 0.2632 L-Glutamate + 0.6126 Glycine + 0.2151 GTP + 0.09474 L-Histidine + 0.2905 L-Isoleucine + 0.1952 potassium + 0.4505 L-Leucine + 0.3432 L-Lysine + 0.1537 L-Methionine + 0.008675 magnesium + 0.000223 5,10-Methylenetetrahydrofolate + 0.000691 Mn2+ + 7e-06 Molybdate + 0.001831 Nicotinamide adenine dinucleotide + 0.000447 Nicotinamide adenine dinucleotide phosphate + 0.01301 Ammonium + 0.000323 nickel + 0.06382 phosphatidylethanolamine (dihexadecanoyl, n-C16:0) + 0.07521 phosphatidylethanolamine (dihexadec-9enoyl, n-C16:1) + 0.1853 L-Phenylalanine + 0.000223 Protoheme + 0.2211 L-Proline + 0.000223 Pyridoxal 5'-phosphate + 0.000223 Riboflavin + 0.2158 L-Serine + 0.000223 Siroheme + 0.004338 Sulfate + 0.000223 5,6,7,8-Tetrahydrofolate + 0.000223 Thiamine diphosphate + 0.2537 L-Threonine + 0.05684 L-Tryptophan + 0.1379 L-Tyrosine + 5.5e-05 Undecaprenyl diphosphate + 0.1441 UTP + 0.4232 L-Valine + 0.000341 Zinc + 0.01946 KDO(2)-lipid IV(A) + 0.01389 two disacharide linked murein units, pentapeptide crosslinked tetrapeptide (A2pm->D-ala) (middle of chain) => 53.95 ADP + 53.95 Phosphate + 0.7739 Diphosphate